Complex: Multiprotein trafficking complex
Organism: Rattus norvegicus
Source: CORUM 5.0

Subunits:
Apba1
Cask
Dlg1
Kcnj12
Lin7c